Reaction: (6R)-5,10-methylene-5,6,7,8-tetrahydrofolate (MNXM1102150) + menadiol (MNXM3658) = (6S)-5-methyl-5,6,7,8-tetrahydrofolate (MNXM1363963) + menadione (MNXM2397)
Mass and charge balanced.

The same reaction in each source database:
- SABIO-RK: 5-Methyltetrahydrofolate + Menadione = 5,10-Methylenetetrahydrofolate + Menadiol

Names: methylenetetrahydrofolate reductase [NAD(P)H]
EC numbers: 1.5.1.20 (methylenetetrahydrofolate reductase [NAD(P)H])
Source identifiers: SABIO-RK 12848
MetaNetX MNXR141555
